Metabolic profiles of undifferentiated and differentiated SH-SY5Y cells
Real Time Pulse Chase (RTPC) In-Cell NMR Spectroscopy
Reveals Critical Metabolites in Subminute Metabolism of Undifferentiated
and Differentiated Human Neuronal Cells. Spoorthy Sandras, et al. Anal Chem. 2026 Jun 18;98(25). PMC13325446, F6

Metabolic profiles of undifferentiated and differentiated SH-SY5Y cells. In undifferentiated cells, glycolysis is the dominant energy production pathway. Expression of the less active pyruvate kinase M2 isoform, PKM2, may promote the accumulation of glycolytic intermediates such as FBP. The accumulation of FBP implies that pyruvate kinase is the rate-limiting step in undifferentiated cells. In differentiated cells, oxidative phosphorylation is the dominant pathway. Differentiated cells produce dopamine and accumulate glutamate and glutathione. Dopamine and glutamate are likely stored in vesicles. Expression of highly active PKM1 restores glycolysis to steady-state levels with phosphofructokinase as the rate-limiting step
